Dancr (MGI:MGI:1917286)
Organism: Mus musculus
Type: Gene Ontology causal activity model

Annotated activities:
- Dancr acts causally upstream of or within response to wounding [expression pattern: PMID 24917243]